Target: UPB1
Organism: Homo sapiens
Identifier: Q9UBR1
Protein name: Beta-ureidopropionase

Regulation collected from pathway and interaction resources:
Small molecules without a cited paper, each acts on UPB1: 3385, 60953 [CancerDrugsDB]

Intercellular roles and location: intracellular